Reaction: H2O2 + o-Dianisidine <-> 2 H2O + Oxidized o-dianisidine (SABIO-RK)

Mycobacterium smegmatis: catalase-peroxidase (EC 1.11.1.21).
  H2O2 + o-Dianisidine => Oxidized o-dianisidine + H2O; rate law Ping Pong; pH 7, 25 °C; Km(o-Dianisidine) 0.00019 ± 3e-05 M, Vmax/Km(o-Dianisidine) 9.8e+05 ± 8e+04 M^-1 s^-1, Vmax 190 ± 20 s^-1